A KEGG ortholog group

## Reactions catalysed
* Palmitoyl-CoA + H2O <=> CoA + Hexadecanoic acid (R01274)
* Stearoyl-CoA + H2O <=> CoA + Octadecanoic acid (R08174)
* Eicosanoyl-CoA + H2O <=> CoA + Icosanoic acid (R08175)
* Oleoyl-CoA + H2O <=> CoA + (9Z)-Octadecenoic acid (R08176)
* Linoleoyl-CoA + H2O <=> CoA + Linoleate (R08177)
* (9Z,12Z,15Z)-Octadecatrienoyl-CoA + H2O <=> CoA + (9Z,12Z,15Z)-Octadecatrienoic acid (R08178)
* (5Z,8Z,11Z,14Z,17Z)-Icosapentaenoyl-CoA + H2O <=> CoA + (5Z,8Z,11Z,14Z,17Z)-Icosapentaenoic acid (R08179)
* (4Z,7Z,10Z,13Z,16Z,19Z)-Docosahexaenoyl-CoA + H2O <=> CoA + (4Z,7Z,10Z,13Z,16Z,19Z)-Docosahexaenoic acid (R08180)
* gamma-Linolenoyl-CoA + H2O <=> CoA + (6Z,9Z,12Z)-Octadecatrienoic acid (R08181)
* 8,11,14-Eicosatrienoyl-CoA + H2O <=> CoA + Dihomo-gamma-linolenate (R08182)
* Arachidonyl-CoA + H2O <=> CoA + Arachidonate (R08183)
* Long-chain acyl-CoA + H2O <=> Long-chain fatty acid + CoA (R09450)

## Pathways
* Fatty acid elongation (map00062)
* Biosynthesis of unsaturated fatty acids (map01040)
* Metabolic pathways (map01100)
* Biosynthesis of secondary metabolites (map01110)
* Peroxisome - yeast (map04149)
* Ovarian steroidogenesis (map04913)

## Functional classification
* KEGG Orthology (KO) > Brite Hierarchies > Protein families: metabolism > Lipid biosynthesis proteins
* Enzymes > 3. Hydrolases > 3.1  Acting on ester bonds > 3.1.2  Thioester hydrolases > 3.1.2.2  palmitoyl-CoA hydrolase
* Lipid biosynthesis proteins > Fatty acid synthase > Component type

Name of this ortholog: acyl-coenzyme A thioesterase 1/2/4
KEGG ortholog K01068
Symbol: ACOT1_2_4
EC: 3.1.2.2

## Genes in model organisms
* Homo sapiens (human): ACOT2, ACOT7, ACOT4, ACOT1
* Mus musculus (house mouse): Gm49366, Acot2, Acot3, Acot4, Acot5, Acot1
* Saccharomyces cerevisiae (budding yeast): TES1
* Arabidopsis thaliana (thale cress): AT1G01710, AT4G00520
* Rattus norvegicus (rat): Acot2, Acot3, Acot5, Acot1, Acot4
* Danio rerio (zebrafish): acot19, acot20, acot21
* Oryza sativa japonica (Japanese rice): 4336637

## Cross-references
* COG: COG1946
* GO: 0052816

## References
* Hunt MC et al. Analysis of the mouse and human acyl-CoA thioesterase (ACOT) gene clusters shows that convergent, functional evolution results in a reduced number of human peroxisomal ACOTs. FASEB J 20:1855-64 (2006) doi:10.1096/fj.06-6042com
